Complex: 40S cytosolic small ribosomal subunit
Organism: Saccharomyces cerevisiae S288C
Complex Portal accession: CPX-1599
Also called: SSU
Assembly: Hetero-34mer

Component of the ribosome, the site of protein biosynthesis resulting from translation of messenger RNA (mRNA). Acts as the decoding centre of the ribosome which brings mRNA and aminoacylated transfer (t)RNAs together, with the 16S ribosomal (r)RNA being required for the selection of the cognate tRNA.

Properties: Due to genome duplication, believed to have been caused by two different ancestral species mating followed by substantial losses of duplicated genes through degenerative processes, the 33 different proteins of the small ribosomal subunit are encoded by 57 genes. It has been suggested that, for each duplicated gene, one ribosomal protein gene (RPG) may provide most of the expressed transcript needed for growth under normal condition, while the other provides the extra RP protein amounts and/or function needed for optimum growth in response to a changing environment. The core of the 40S subunit is formed by the 18S ribosomal RNA, whilst the ribosomal proteins create binding sites for the mRNA and the tRNA A-site, P-site and E-site. Whilst there is normally considered a single copy of each polymer in the mature ribosome, there is evidence that the composition can vary in response to physiological conditions, potentially altering the translational efficiency of distinct mRNAs.

Gene Ontology: cytoplasmic translation (GO:0002181); cytosolic small ribosomal subunit (GO:0022627); translation regulator activity (GO:0045182); cytoplasm (GO:0005737); tRNA binding (GO:0000049)

Components:
RPS3 (Small ribosomal subunit protein uS3, UniProt P05750), 1 copy
RPS13 (Small ribosomal subunit protein uS15, UniProt P05756), 1 copy
RPS31 (Ubiquitin-ribosomal protein eS31 fusion protein, UniProt P05759), 1 copy
RPS2 (Small ribosomal subunit protein uS5, UniProt P25443), 1 copy
RPS5 (Small ribosomal subunit protein uS7, UniProt P26783), 1 copy
ASC1 (Small ribosomal subunit protein RACK1, UniProt P38011), 1 copy
RPS20 (Small ribosomal subunit protein uS10, UniProt P38701), 1 copy
RPS12 (Small ribosomal subunit protein eS12, UniProt P48589), 1 copy
RPS15 (Small ribosomal subunit protein uS19, UniProt Q01855), 1 copy
RNA URS00005F2C2D_559292, 1 copy
one of RPS9A (Small ribosomal subunit protein uS4A, UniProt O13516), RPS9B (Small ribosomal subunit protein uS4B, UniProt P05755), 1 copy
one of RPS17A (Small ribosomal subunit protein eS17A, UniProt P02407), RPS17B (Small ribosomal subunit protein eS17B, UniProt P14127), 1 copy
one of RPS19A (Small ribosomal subunit protein eS19A, UniProt P07280), RPS19B (Small ribosomal subunit protein eS19B, UniProt P07281), 1 copy
one of RPS22A (Small ribosomal subunit protein uS8A, UniProt P0C0W1), RPS22B (Small ribosomal subunit protein uS8B, UniProt Q3E7Y3), 1 copy
one of RPS23B (Small ribosomal subunit protein uS12B, UniProt P0CX30), 1 copy
one of RPS24A (Small ribosomal subunit protein eS24A, UniProt P0CX31), RPS24B (Small ribosomal subunit protein eS24B, UniProt P0CX32), 1 copy
one of RPS30A (Small ribosomal subunit protein eS30A, UniProt P0CX33), 1 copy
one of RPS4B (Small ribosomal subunit protein eS4B, UniProt P0CX36), RPS4A (Small ribosomal subunit protein eS4A, UniProt P0CX35), 1 copy
one of RPS6B (Small ribosomal subunit protein eS6B, UniProt P0CX38), RPS6A (Small ribosomal subunit protein eS6A, UniProt P0CX37), 1 copy
one of RPS8A (Small ribosomal subunit protein eS8A, UniProt P0CX39), RPS8B (Small ribosomal subunit protein eS8B, UniProt P0CX40), 1 copy
one of RPS11A (Small ribosomal subunit protein uS17A, UniProt P0CX47), RPS11B (Small ribosomal subunit protein uS17B, UniProt P0CX48), 1 copy
one of RPS16A (Small ribosomal subunit protein uS9A, UniProt P0CX51), RPS16B (Small ribosomal subunit protein uS9B, UniProt P0CX52), 1 copy
one of RPS18A (Small ribosomal subunit protein uS13A, UniProt P0CX55), RPS18B (Small ribosomal subunit protein uS13B, UniProt P0CX56), 1 copy
one of RPS1B (Small ribosomal subunit protein eS1B, UniProt P23248), RPS1A (Small ribosomal subunit protein eS1A, UniProt P33442), 1 copy
one of RPS7A (Small ribosomal subunit protein eS7A, UniProt P26786), RPS7B (Small ribosomal subunit protein eS7B, UniProt P48164), 1 copy
one of RPS0A (Small ribosomal subunit protein uS2A, UniProt P32905), RPS0B (Small ribosomal subunit protein uS2B, UniProt P46654), 1 copy
one of RPS27A (Small ribosomal subunit protein eS27A, UniProt P35997), RPS27B (Small ribosomal subunit protein eS27B, UniProt P38711), 1 copy
one of RPS14B (Small ribosomal subunit protein uS11B, UniProt P39516), RPS14A (Small ribosomal subunit protein uS11A, UniProt P06367), 1 copy
one of RPS26A (Small ribosomal subunit protein eS26A, UniProt P39938), RPS26B (Small ribosomal subunit protein eS26B, UniProt P39939), 1 copy
one of RPS29B (Small ribosomal subunit protein uS14B, UniProt P41058), RPS29A (Small ribosomal subunit protein uS14A, UniProt P41057), 1 copy
one of RPS10A (Small ribosomal subunit protein eS10A, UniProt Q08745), RPS10B (Small ribosomal subunit protein eS10B, UniProt P46784), 1 copy
one of RPS21B (Small ribosomal subunit protein eS21B, UniProt Q3E754), RPS21A (Small ribosomal subunit protein eS21A, UniProt P0C0V8), 1 copy
one of RPS25A (Small ribosomal subunit protein eS25A, UniProt Q3E792), RPS25B (Small ribosomal subunit protein eS25B, UniProt P0C0T4), 1 copy
one of RPS28A (Small ribosomal subunit protein eS28A, UniProt Q3E7X9), RPS28B (Small ribosomal subunit protein eS28B, UniProt P0C0X0), 1 copy

EMDB maps: EMD-3886
Evidence: biological system reconstruction evidence based on inference from background scientific knowledge used in manual assertion (ECO:0005547)
References: PMID 29155690, PMID 26565899, PMID 26686636